Pathway figure: An overview of Wnt signaling pathway
Paper: New Advances in Canonical Wnt/β-Catenin Signaling in Cancer. Xiaolan Wen, et al. Cancer Manag Res. 2020;12:6987-6998. PMC7418153, F1
Text mining of the figure suggests these Homo sapiens genes: RNF43, ZNRF3, ASPM, KLHL12, APC, GSK3B, LGR5, CTNNB1, LRP5, LRP6

Caption: An overview of Wnt signaling pathway. As illustrated on the upper left side of Figure 1, in the absence of Wnt ligand, destruction complex induces the phosphorylation of β-catenin, and the phosphorylated β-catenin is recognized and ubiquitinated by YAP/TAZ-recruited β-TrCP, and subsequently subjected to proteasomal degradation. In addition, the E3 ubiquitin ligases Cullin 3/KLHL12 recognize DVL and induce its degradation. On the membrane, ZNRF3/RNF43 targets Frizzled receptor for ubiquitination and lysosomal degradation. In the nucleus, the inhibitory complex Groucho and histone deacetylases (HDAC) bind to TCF/LEF transcription factors, resulting in the inhibition of the Wnt signaling gene expression, as shown in the lower left side of Figure 1. On the upper right side of Figure 1, the phosphorylated LRP receptor recruits Axin and DVL protein to the plasma membrane. Activated DVL inactivates the destruction complex. In this process, the combination of DVL and ASPM inhibits the recognition of Cullin 3/KLHL12. β-catenin, with the assistance of histone modifying co-activators such as Pygopus (Pygo) and CREB binding protein (CBP)/p300, interacts with the transcription factors TCF/LEF to regulate target gene expression. Frizzled ubiquitination is inhibited through the interaction of RSPO with LGR4-6 and ZNRF3/RNF43. “Ub” stands for ubiquitination and “ps” stands for phosphorylation.Abbreviations: LRP5/6, low-density lipoprotein-related receptors 5 and 6; DVL, dishevelled; TCF, T-cell factor; LEF, lymphoid enhancer factor; APC, the adenomatous polyposis coli; GSK3β, the glycogen synthase kinase 3β; CK1α, casein kinase 1α; β-TrCP, β transducin repeat-containing protein; RSPO, R-spondin; LGR5, leucine-rich repeat-containing G-protein-coupled receptors 5; ASPM, abnormal spindle-like microcephaly associated; HDAC, histone deacetylases; Pygo, Pygopus; CBP, CREB binding protein.
